Caption: Biosynthetic pathway for valinophos and DHPPA peptides.
Paper: Valinophos Reveals a New Route in Microbial Phosphonate Biosynthesis That Is Broadly Conserved in Nature. Yeying Zhang, et al. J Am Chem Soc. ;144(22):9938-9948. PMC9284248, F6
Pathway figure: Valinophos Reveals a New Route in Microbial Phosphonate Biosynthesis That Is Broadly Conserved in Nature
